# BAX-BCL2L11-PACS2-TNFRSF10B-TNFSF10 complex

Organism: Homo sapiens
Source: CORUM
Cell line: Huh-7 cells
Purification: coimmunoprecipitation
Reference: PMID 22645134

TRAIL induces formation of the BAX-BCL2L11-PACS2-TNFRSF10B-TNFSF10 complex. This complex is required for lysosomal membrane permeabilization, cathepsin B release, and cell death.

Subunits (5):
- TNFSF10 (TNF superfamily member 10): Tumor necrosis factor ligand superfamily member 10
- PACS2 (phosphofurin acidic cluster sorting protein 2): Phosphofurin acidic cluster sorting protein 2
- BCL2L11 (BCL2 like 11): Bcl-2-like protein 11
- BAX (BCL2 associated X, apoptosis regulator): Apoptosis regulator BAX
- TNFRSF10B (TNF receptor superfamily member 10b): Tumor necrosis factor receptor superfamily member 10B

Synonyms: BAX-BIM-PACS2-DR5-TRAIL complex; PIXosome
Functions: tumor necrosis factor receptor superfamily complex; lysosome; apoptotic process; tumor necrosis factor-mediated signaling pathway
